Organism: Homo sapiens

Steps in order:

1. Phosphorylation
Inputs: MKK3/6
Outputs: MKK3/6_p {phosphorylated}
Compartment: cytosol
Catalyst: TAK1_act [plasma membrane (extrinsic to internal side of plasma membrane)]
Where:
  MKK3/6: any of MAP2K3, MAP2K6
  MKK3/6_p: any of MAP2K3, MAP2K6
  TAK1_act: family of Homo sapiens MAP3K7; Caenorhabditis elegans mom-4
PMID: 16644098, 14687659, 16949582
Next: step 2

2. Phosphorylation
Inputs: p38
Outputs: p38_p {phosphorylated}
Compartment: cytosol
Catalyst: MKK3/6_p {phosphorylated}
Where:
  p38: any of MAPK14, MAPK13, MAPK12, MAPK11
  p38_p: any of MAPK14, MAPK13, MAPK12, MAPK11
PMID: 16644098, 16854512, 16949582
Next: step 3

3. Translocation
Inputs: p38_p {phosphorylated} [cytosol]
Outputs: p38_p {phosphorylated} [nucleus]
PMID: 12700180
Next: step 4

4. Phosphorylation
Inputs: ATF-2
Outputs: ATF-2_p {phosphorylated}
Compartment: nucleus
Catalyst: p38_p {phosphorylated}
Where:
  ATF-2: any of ATF2
  ATF-2_p: any of ATF2
PMID: 16644098, 12700180

Participating genes (8): ATF2, MAP2K3, MAP2K6, MAP3K7, MAPK11, MAPK12, MAPK13, MAPK14
Caenorhabditis elegans genes: mom-4

Pathway: p38 cascade ( BMP2 signaling(through TAK1) )
INOH (Pathway Commons 12) P2

PMID: 12700180, 8663074, 16854512, 16949582